MNXR197745: protoporphyrinogen oxidase (anaerobic)

Reaction: Protoporphyrin + 3 succinate = protoporphyrinogen IX + 3 fumarate
Mass and charge balanced.
EC numbers: 1.3.3.4 (protoporphyrinogen oxidase)

The same reaction in each source database:
- ModelSEED rxn09180 (protoporphyrinogen oxidase (anaerobic); PPPGO3): 3 Fumarate + ProtoporphyrinogenIX = 3 Succinate + Protoporphyrin
